Pathway figure: Hedgehog Signaling in the Liver
Paper: Hedgehog Signaling in the Liver. Alessia Omenetti, et al. J Hepatol. ;54(2):366-373. PMC3053023, F2a
Text mining of the figure suggests these Homo sapiens genes: SHH, DHH, IHH

Caption: Figure 2a. Differential Activity of Hedgehog Pathway in Healthy and Injured Livers. Healthy livers express low levels of Hedgehog (Hh) ligands. Several types of resident liver cells are capable of producing Hh ligands, including hepatocytes, cholangiocytes, hepatic stellate cells (HSC), natural killer T (NKT) cells, and sinusoidal endothelial cells. Ligand production can be stimulated by growth factors/cytokines, as well as by cytotoxic/apoptotic stress. Thus, diverse stimuli that promote liver regeneration/remodeling induce hepatic production of Hh ligands.Figure 2b. Differential Activity of Hedgehog Pathway in Healthy and Injured Livers. Healthy livers express low levels of Hh ligands (a) and relatively high levels of Hh interacting protein (Hhip) (b), which binds to Hh ligands, preventing them from engaging receptors on Hh-responsive target cells. During liver injury, production of Hh ligands increases () and Hhip is repressed, permitting ligand-receptor interaction and activation of the Hh signaling pathway in Hh-responsive cells. The latter include several types of resident liver cells, including NKT cells, cholangiocytes, progenitors and quiescent hepatic stellate cells (Q-HSC). Activation of Hh signaling in each of these cell types induces responses that contribute to fibrogenic repair. For example, Hh pathway activation stimulates growth of NKT cell populations and induces their production of pro-fibrogenic factors, such as IL4 and IL13. It also stimulates cholangiocyte growth and production of chemokines, including chemokines that recruit NKT cells and other inflammatory/immune cells to the liver. In addition, Hh ligands promote growth of liver progenitors and stimulate Q-HSC to transition to become myofibroblastic (MF)-HSC. The growth of MF-HSC is further stimulated by Hh pathway activity. Coupled with expansion of Hh-responsive ductular and progenitor populations, this contributes to the fibroductular reaction that often accompanies liver injury. Finally, Hh ligands activate liver sinusoidal endothelial cells, causing them to express adhesion factors and other mediators that contribute to vascular remodeling.
